SKBR3 Breast Cell Line Long-term ErbB Network (SBML model, repository sybila/bn-ck-analysis)

Publication: PMID 24970389

Background Despite promising progress in targeted breast cancer therapy, drug resistance remains challenging. The monoclonal antibody drugs trastuzumab and pertuzumab as well as the small molecule inhibitor erlotinib were designed to prevent ErbB-2 and ErbB-1 receptor induced deregulated protein signalling, contributing to tumour progression. The oncogenic potential of ErbB receptors unfolds in case of overexpression or mutations. Dimerisation with other receptors allows to bypass pathway blockades. Our intention is to reconstruct the ErbB network to reveal resistance mechanisms. We used longitudinal proteomic data of ErbB receptors and downstream targets in the ErbB-2 amplified breast cancer cell lines BT474, SKBR3 and HCC1954 treated with erlotinib, trastuzumab or pertuzumab, alone or combined, up to 60 minutes and 30 hours, respectively. In a Boolean modelling approach, signalling networks were reconstructed based on these data in a cell line and time course specific manner, including prior literature knowledge. Finally, we simulated network response to inhibitor combinations to detect signalling nodes reflecting growth inhibition. Results The networks pointed to cell line specific activation patterns of the MAPK and PI3K pathway. In BT474, the PI3K signal route was favoured, while in SKBR3, novel edges highlighted MAPK signalling. In HCC1954, the inferred edges stimulated both pathways. For example, we uncovered feedback loops amplifying PI3K signalling, in line with the known trastuzumab resistance of this cell line. In the perturbation simulations on the short-term networks, we analysed ERK1/2, AKT and p70S6K. The results indicated a pathway specific drug response, driven by the type of growth factor stimulus. HCC1954 revealed an edgetic type of PIK3CA-mutation, contributing to trastuzumab inefficacy. Drug impact on the AKT and ERK1/2 signalling axes is mirrored by effects on RB and RPS6, relating to phenotypic events like cell growth or proliferation. Therefore, we additionally analysed RB and RPS6 in the long-term networks. Conclusions We derived protein interaction models for three breast cancer cell lines. Changes compared to the common reference network hint towards individual characteristics and potential drug resistance mechanisms. Simulation of perturbations were consistent with the experimental data, confirming our combined reverse and forward engineering approach as valuable for drug discovery and personalised medicine.

Compartments: extracellular; cytosol

Species
- erlotinib [extracellular]: symbol S_17; fixed. Drug erlotinib
- stimulus [extracellular]: symbol S_21; fixed. Stimulatory node for the models from the paper [1].
- pertuzumab [extracellular]: symbol S_22; fixed. Drug pertuzumab
- trastuzumab [extracellular]: symbol S_24; fixed. Drug trastuzumab
- ERBB3 [cytosol]: symbol S_1; initial 0; levels 0-1. v-erb-b2 erythroblastic leukemia viral oncogene homolog 3 (avian) Receptor tyrosine-protein kinase erbB-3
- CyclinB1 [cytosol]: symbol S_2; initial 0; levels 0-1. G2/mitotic-specific cyclin-B1 UniProt ID: P14635
- AKT [cytosol]: symbol S_3; initial 0; levels 0-1. v-akt murine thymoma viral oncogene homolog 1 [Homo sap
- ERBB2 [cytosol]: symbol S_4; initial 0; levels 0-1. v-erb-b2 erythroblastic leukemia viral oncogene homolog 2, neuro/glioblastoma derived oncogene homolog (avian)
- ERBB1 [cytosol]: symbol S_5; initial 0; levels 0-1. Epidermal growth factor receptor
- CyclinD1 [cytosol]: symbol S_6; initial 0; levels 0-1
- RPS6 [cytosol]: symbol S_7; initial 0; levels 0-1. 40S ribosomal protein S6 UniProt ID: P62753 Gene Name: RPS6 Gene ID: 6194
- p38 [cytosol]: symbol S_8; initial 0; levels 0-1. MAPK11 = mitogen-activated protein kinase 11 UniProt ID: Q15759 Gene Name: MAPK11
- TSC2 [cytosol]: symbol S_9; initial 0; levels 0-1
- p70S6K [cytosol]: symbol S_10; initial 0; levels 0-1. Ribosomal protein S6 kinase, 70kDa, polypeptide 1 UniProt ID: P23443
- FoxO1_3a [cytosol]: symbol S_11; initial 0; levels 0-1. FoxO1 mutant 3a UniProt ID: Q12778 Gene Name: FoxO1 Gene ID: 2308
- p53 [cytosol]: symbol S_12; initial 0; levels 0-1. TP53 = tumor protein p53 UniProt ID: P04637 Gene Name: TP53 Gene ID: 7157
- BAX [cytosol]: symbol S_13; initial 0; levels 0-1. BAX represents BAX (or BAK) activation by insertion into the outer membrane of mitochondria and oligomerization [1]. BCL2-associated X protein [
- PTEN [cytosol]: symbol S_14; initial 0; levels 0-1. PTEN = phosphatase and tensin homolog UniProt ID: P60484 Gene Name: PTEN Gene ID: 5
- GSKa_b [cytosol]: symbol S_15; initial 0; levels 0-1
- PRAS [cytosol]: symbol S_16; initial 0; levels 0-1. Proline-rich AKT1 substrate 1 UniProt ID: Q96B36
- ERK1_2 [cytosol]: symbol S_18; initial 0; levels 0-1. Mitogen-activated protein kinase 3 (ERK1) UniProt ID: P27361 Gene Name: MAPK1 Gene ID: 55
- cRAF [cytosol]: symbol S_19; initial 0; levels 0-1. RAF proto-oncogene serine/threonine-protein kinase aka proto-oncogene c-RAF UniProt ID: P04049
- cJUN [cytosol]: symbol S_20; initial 0; levels 0-1. v-jun sarcoma virus 17 oncogene homolog UniProt ID: P05412 Gene Name: JUN Gene ID: 3725
- Nfkb [cytosol]: symbol S_23; initial 0; levels 0-1. nuclear factor of kappa light polypeptide gene enhancer in B-cells 1 & RELA
- RB [cytosol]: symbol S_25; initial 0; levels 0-1. Retinoblastoma 1 UniProt ID: P06400 Gene Name: RB1 Gene ID: 5925

Logical rules
- ERBB3 [cytosol]: level 1 if S_1 = 1 and not (S_3 = 1 or S_22 = 1 or S_17 = 1) or S_21 = 1 and not (S_3 = 1 or S_22 = 1 or S_17 = 1); otherwise 0
   inputs: stimulus [extracellular] (activates), AKT [cytosol] (inhibits), pertuzumab [extracellular] (inhibits), ERBB3 [cytosol] (activates), erlotinib [extracellular] (inhibits)
   ERBB3 positively regulates itself [1]. Stimulus results in the activation of ErbB-3 [1]. The drug erlotinib inhibits ERBB3 [1, 2, 3]. The drug pertuzumab inhibits ERBB3 [1, 2, 4]. AKT inhibits ErbB3 [1].
- CyclinB1 [cytosol]: level 1 if S_2 = 1 and not (S_12 = 1) or S_10 = 1 and not (S_12 = 1); otherwise 0
   inputs: p53 [cytosol] (inhibits), CyclinB1 [cytosol] (activates), p70S6K [cytosol] (activates)
   Cyclin B1 self-activates [1]. p70S6K positively regulates CyclinB1 [1]. p53 inhibits CyclinB1 [1, 2].
- AKT [cytosol]: level 1 if S_3 = 1 and not (S_14 = 1 or S_2 = 1) or S_1 = 1 and not (S_14 = 1 or S_2 = 1) or S_21 = 1 and not (S_14 = 1 or S_2 = 1) or S_5 = 1 and not (S_14 = 1 or S_2 = 1) or S_4 = 1 and not (S_14 = 1 or S_2 = 1); otherwise 0
   inputs: CyclinB1 [cytosol] (inhibits), stimulus [extracellular] (activates), ERBB2 [cytosol] (activates), AKT [cytosol] (activates), ERBB1 [cytosol] (activates), ERBB3 [cytosol] (activates), PTEN [cytosol] (inhibits)
   AKT self-activates itself [1]. Stimulus activates AKT [1]. ERBB dimers (1, 2, and 3) predominantly activate key regulators, AKT or ERK1_2 [1, 2, 3, 4, 5, 6, 7, 8, 9]. CyclinB1 inhibits AKT [1].
- ERBB2 [cytosol]: level 1 if S_21 = 1 and not (S_17 = 1 or S_24 = 1 or S_22 = 1) or S_4 = 1 and not (S_17 = 1 or S_24 = 1 or S_22 = 1) or S_13 = 1 and not (S_17 = 1 or S_24 = 1 or S_22 = 1); otherwise 0
   inputs: trastuzumab [extracellular] (inhibits), stimulus [extracellular] (activates), ERBB2 [cytosol] (activates), pertuzumab [extracellular] (inhibits), erlotinib [extracellular] (inhibits), BAX [cytosol] (activates)
   ERBB2 positively regulates itself [1]. BAX activates ERBB2 [1]. Stimulus positively regulates ERBB2 [1]. Erlotinib inhibits ERBB2 [1, 2, 3]. Pertuzumab inhibits ERBB2 [1, 4]. Trastuzumab inhibits ERBB2 [1, 4].
- ERBB1 [cytosol]: level 1 if S_21 = 1 and not (S_22 = 1 or S_17 = 1) or S_5 = 1 and not (S_22 = 1 or S_17 = 1); otherwise 0
   inputs: stimulus [extracellular] (activates), ERBB1 [cytosol] (activates), pertuzumab [extracellular] (inhibits), erlotinib [extracellular] (inhibits)
   ERBB1 positively regulates itself [1]. Stimulus activates ERBB1 [1]. Erlotinib inhibits ERBB1 [1, 2]. Pertuzumab inhibits ERBB1 [1, 3, 4].
- CyclinD1 [cytosol]: level 1 if S_18 = 1 and not (S_15 = 1) or S_3 = 1 and not (S_15 = 1) or S_14 = 1 and not (S_15 = 1) or S_20 = 1 and not (S_15 = 1) or S_6 = 1 and not (S_15 = 1); otherwise 0
   inputs: CyclinD1 [cytosol] (activates), ERK1_2 [cytosol] (activates), GSKa_b [cytosol] (inhibits), AKT [cytosol] (activates), PTEN [cytosol] (activates), cJUN [cytosol] (activates)
   Cyclin D self-regulates [1]. PTEN activates CyclinD1 [1]. AKT activates CyclinD1 [1, 2, 3]. GSK3a_b activates CyclinD1 [1, 3]. ERK1_2 positively regulates CyclinD1 [1, 4]. CyclinD1 is positively regulated by cJUN [1, 5].
- RPS6 [cytosol]: level 1 if S_10 = 1 or S_7 = 1; otherwise 0
   inputs: RPS6 [cytosol] (activates), p70S6K [cytosol] (activates)
   RPS6 activates itself [1]. p70s6k positively regulates RPS6 [1, 2].
- p38 [cytosol]: level 1 if S_8 = 1 or S_3 = 1; otherwise 0
   inputs: p38 [cytosol] (activates), AKT [cytosol] (activates)
   p38 positively regulates itself [1]. AKT positively regulates p38 [1, 2].
- TSC2 [cytosol]: level 1 if S_4 = 1 and not (S_3 = 1 or S_15 = 1 or S_18 = 1) or S_9 = 1 and not (S_3 = 1 or S_15 = 1 or S_18 = 1); otherwise 0
   inputs: ERK1_2 [cytosol] (inhibits), GSKa_b [cytosol] (inhibits), AKT [cytosol] (inhibits), ERBB2 [cytosol] (activates), TSC2 [cytosol] (activates)
   TSC2 positively regulates itself [1]. ErbB-2 activates TSC2 [1]. GSK3a_b inhibits TSC2 [1, 2]. AKT inhibits TSC2 [1, 2, 3]. ERK1_2 inhibits TSC2 [1, 4].
- p70S6K [cytosol]: level 1 if S_4 = 1 and not (S_16 = 1 or S_9 = 1) or S_18 = 1 and not (S_16 = 1 or S_9 = 1) or S_10 = 1 and not (S_16 = 1 or S_9 = 1); otherwise 0
   inputs: ERK1_2 [cytosol] (activates), PRAS [cytosol] (inhibits), ERBB2 [cytosol] (activates), p70S6K [cytosol] (activates), TSC2 [cytosol] (inhibits)
   p70s6k regulates itself [1]. ErbB2 activates p70S6K [1]. ERK1_2 positively regulates p70s6k [1, 2]. PRAS inhibits p70s6k [1, 3, 4]. TSC2 inhibits p70s6k [1, 5].
- FoxO1_3a [cytosol]: level 1 if S_11 = 1 and not (S_3 = 1); otherwise 0
   inputs: AKT [cytosol] (inhibits), FoxO1_3a [cytosol] (activates)
   FoxO1_3a self-regulates [1]. AKT inhibits FoxO1_3a [1, 2, 3].
- p53 [cytosol]: level 1 if S_14 = 1 or S_12 = 1 or S_25 = 1 or S_2 = 1; otherwise 0
   inputs: p53 [cytosol] (activates), CyclinB1 [cytosol] (activates), RB [cytosol] (activates), PTEN [cytosol] (activates)
   p53 activates itself [1]. Cyclin B1 positively regulates p53 [1, 2]. PTEN a
- BAX [cytosol]: level 1 if S_5 = 1 or S_13 = 1; otherwise 0
   inputs: ERBB1 [cytosol] (activates), BAX [cytosol] (activates)
   BAX activates itself [1]. ErbB1 activates BAX [1]
- PTEN [cytosol]: level 1 if S_14 = 1 and not (S_15 = 1) or S_10 = 1 and not (S_15 = 1); otherwise 0
   inputs: GSKa_b [cytosol] (inhibits), p70S6K [cytosol] (activates), PTEN [cytosol] (activates)
   PTEN positively regulates itself [1]. p70S6K positively regulates PTEN [1]. GSK3a_b inhibits PTEN [1, 2].
- GSKa_b [cytosol]: level 1 if S_12 = 1 or S_15 = 1; otherwise 0
   inputs: p53 [cytosol] (activates), GSKa_b [cytosol] (activates)
   GSK3a_b self-regulates [1]. p53 activates GSK3a_b [1, 2].
- PRAS [cytosol]: level 1 if S_1 = 1 and not (S_3 = 1) or S_16 = 1 and not (S_3 = 1); otherwise 0
   inputs: PRAS [cytosol] (activates), AKT [cytosol] (inhibits), ERBB3 [cytosol] (activates)
   PRAS positively regulates itself [1]. ErbB-3 activates PRAS [1]. AKT inhibits PRAS [1, 2].
- ERK1_2 [cytosol]: level 1 if S_19 = 1 or S_2 = 1 or S_5 = 1 or S_18 = 1; otherwise 0
   inputs: cRAF [cytosol] (activates), CyclinB1 [cytosol] (activates), ERK1_2 [cytosol] (activates), ERBB1 [cytosol] (activates)
   ERK1_2 self-regulates [1]. ERBB dimers predominantly activate key regulators, AKT or ERK1_2 [1].
- cRAF [cytosol]: level 1 if S_4 = 1 and not (S_18 = 1 or S_12 = 1) or S_7 = 1 and not (S_18 = 1 or S_12 = 1) or S_19 = 1 and not (S_18 = 1 or S_12 = 1) or S_5 = 1 and not (S_18 = 1 or S_12 = 1); otherwise 0
   inputs: p53 [cytosol] (inhibits), RPS6 [cytosol] (activates), cRAF [cytosol] (activates), ERK1_2 [cytosol] (inhibits), ERBB2 [cytosol] (activates), ERBB1 [cytosol] (activates)
   cRAF activates itself [1]. RPS6 positively regulates cRAF [1].
- cJUN [cytosol]: level 1 if S_20 = 1 and not (S_15 = 1); otherwise 0
   inputs: GSKa_b [cytosol] (inhibits), cJUN [cytosol] (activates)
   cJUN activates itself [1]. GSK3a_b inhibits cJUN [1, 2].
- Nfkb [cytosol]: level 1 if S_1 = 1 or S_23 = 1 or S_7 = 1; otherwise 0
   inputs: RPS6 [cytosol] (activates), Nfkb [cytosol] (activates), ERBB3 [cytosol] (activates)
   Nfkb positively regulates itself [1]. ErbB3 positively regulates Nfkb [1]. RPS6 positively regulates Nfkb [1].
- RB [cytosol]: level 1 if S_25 = 1 and not (S_9 = 1 or S_6 = 1 or S_12 = 1) or S_4 = 1 and not (S_9 = 1 or S_6 = 1 or S_12 = 1); otherwise 0
   inputs: CyclinD1 [cytosol] (inhibits), p53 [cytosol] (inhibits), ERBB2 [cytosol] (activates), RB [cytosol] (activates), TSC2 [cytosol] (inhibits)
   RB activates itself [1]. ERBB2 activates RB [1]. p53 inhibits RB [1]. TSC inhibits RB [1]. CyclinD1 inhibits Rb [1, 2]. TSC inhibits RB [1].